Target: CALCRL+GPER1+RAMP3
Organism: Homo sapiens
Identifier: complex of O60896_Q16602_Q99527

Regulation collected from pathway and interaction resources:
- Signalling regulators without a cited paper, each acts on CALCRL+GPER1+RAMP3: ADM, ADM2 [CellPhoneDB]

Intercellular roles and location: cell surface, extracellular, plasma membrane, plasma membrane transmembrane, receptor, transmembrane